Metformin Inhibits Lipoteichoic Acid–Induced Oxidative Stress and Inflammation Through AMPK/NRF2/NFKB Signaling Pathway in Bovine Mammary Epithelial Cells
Metformin Inhibits Lipoteichoic Acid–Induced Oxidative Stress and Inflammation Through AMPK/NRF2/NF-κB Signaling Pathway in Bovine Mammary Epithelial Cells. Abdelaziz Adam Idriss Arbab, et al. Front Vet Sci. 2021;8:661380. PMC8274905, F6

Schematic Representations of Metformin and LTA.

Possible Homo sapiens genes, matched automatically to the figure's text: LTA, TLR2, GPX1, MT-CO2, IL1B
Possible Mus musculus genes, matched automatically to the figure's text: Lta, Tlr2, Gpx1, mt-Co2
